MNXR192702: reaction in the MetaNetX namespace

Reaction: UDP-2-acetamido-4-(D-alanylamino)-2,4,6-trideoxy-alpha-D-glucopyranose = UDP-2-acetamido-4-(D-alanylamino)-2,4,6-trideoxy-alpha-D-mannopyranose
Mass and charge balanced.
Compounds:
- UDP-2-acetamido-4-(D-alanylamino)-2,4,6-trideoxy-alpha-D-glucopyranose (MNXM1130083; keggC:C22247), C20H33N5O16P2, charge 0, SMILES CC(=O)N[C@H]1[C@@H](OP(=O)(O)OP(=O)(O)OC[C@H]2O[C@@H](N3C=CC(=O)NC3=O)[C@H](O)[C@@H]2O)O[C@H](C)[C@@H](NC(=O)[C@@H](C)N)[C@@H]1O
- UDP-2-acetamido-4-(D-alanylamino)-2,4,6-trideoxy-alpha-D-mannopyranose (MNXM1130084; keggC:C22248), C20H33N5O16P2, charge 0, SMILES CC(=O)N[C@@H]1[C@@H](OP(=O)(O)OP(=O)(O)OC[C@H]2O[C@@H](N3C=CC(=O)NC3=O)[C@H](O)[C@@H]2O)O[C@H](C)[C@@H](NC(=O)[C@@H](C)N)[C@@H]1O
EC numbers: 5.1.3.-

The same reaction in each source database:
- KEGG R12558: UDP-2-acetamido-4-(D-alanylamino)-2,4,6-trideoxy-alpha-D-glucopyranose <=> UDP-2-acetamido-4-(D-alanylamino)-2,4,6-trideoxy-alpha-D-mannopyranose
